Organism: Citrobacter koseri (strain ATCC BAA-895 / CDC 4225-83 / SGSC4696)

Sub-pathway: pyridoxal 5'-phosphate from pyridoxamine 5'-phosphate
Step 1 of 1: Pyridoxine/pyridoxamine 5'-phosphate oxidase, gene pdxH (CKO_01650), UniProt A8AH19, EC 1.4.3.5
  pyridoxamine 5'-phosphate + O2 + H2O = pyridoxal 5'-phosphate + H2O2 + NH4(+) [RHEA:15817]
  pyridoxine 5'-phosphate + O2 = pyridoxal 5'-phosphate + H2O2 [RHEA:15149]
  Cofactors: FMN
  Evidence for the pathway: by sequence model

Sub-pathway: pyridoxal 5'-phosphate from pyridoxine 5'-phosphate
Step 1 of 1: Pyridoxine/pyridoxamine 5'-phosphate oxidase, gene pdxH (CKO_01650), UniProt A8AH19, EC 1.4.3.5
  pyridoxamine 5'-phosphate + O2 + H2O = pyridoxal 5'-phosphate + H2O2 + NH4(+) [RHEA:15817]
  pyridoxine 5'-phosphate + O2 = pyridoxal 5'-phosphate + H2O2 [RHEA:15149]
  Cofactors: FMN
  Function: Catalyzes the oxidation of either pyridoxine 5'-phosphate (PNP) or pyridoxamine 5'-phosphate (PMP) into pyridoxal 5'-phosphate (PLP).
  Evidence for the pathway: by sequence model

Pathway: pyridoxal 5'-phosphate salvage (cofactor metabolism) in Citrobacter koseri (strain ATCC BAA-895 / CDC 4225-83 / SGSC4696).
